Text mining of the figure suggests these Homo sapiens genes: FGF21, ATF4, SESN2, EIF2A

Caption: Roles of CO in metabolic homeostasis. Mitochondrial ROS induced by CO activate the PERK-eIF2α-ATF4 pathway. CO-induced ATF4 attenuates metabolic abnormalities by promoting SESN2-mediated lipolysis via autophagy or FGF21-mediated thermogenesis via browning or REDD1-mediated anti-tumorigenesis via mTORC1 inhibition. mTORC1 mechanistic target of rapamycin complex 1
Paper: Metabolic signaling functions of the heme oxygenase/CO system in metabolic diseases. Hyo Jeong Kim, et al. Cell Mol Immunol. 2018 Dec;15(12):1085-1087. PMC6269490, F1
Pathway figure: Roles of CO in metabolic homeostasis
